Pin1 dysregulation helps to explain the inverse association between cancer and Alzheimer’s disease
Pin1 dysregulation helps to explain the inverse association between cancer and Alzheimer’s disease. Jane A. Driver, et al. Biochim Biophys Acta. ;1850(10):2069-2076. PMC4499009, Figure 4

Pin1 is highly expressed in adult neurons where it helps to keep tau and APP in healthy shape. Tau plays a key role in stabilizing microtubular structures. While the role of APP is poorly understood, it may have important neurotrophic properties. Once phosphorylated by protein kinases on specific sites, tau and APP can exist in –cis- and trans- conformations. The trans- isomer is still retains its physiological function and can be dephosphorylated and degraded. The cis- isomer is non-functional and is resistant to both dephosphorylation and degradation. Cis-APP is processed by the amyloidogenic pathway into pathogenic Aβ42. Pin1 protects ptau and pAPP by catalyzing their conversion from cis to trans as well as promoting their dephosphorylation. If Pin1 is absent or deficient, the GSK3 hyperphosphorylates tau and the cis conformation accumulates, eventually leading to plaque and tangle formation, neurodegeneration and cell death.
